# GDNF (glial cell derived neurotrophic factor)

Organism: Homo sapiens
Source: CollecTRI2
Regulator class: other regulator or complex
Content: signed links from curated resources and from text mining of abstracts (ExTRI2); counts in brackets are statements of an increase or a decrease

Activated targets (14):
- RHOQ (ras homolog family member Q): SIGNOR (2 up, 0 down); PMID 15212950
- CLU (clusterin): SIGNOR (2 up, 0 down); PMID 15212950
- ALCAM (activated leukocyte cell adhesion molecule): SIGNOR (2 up, 0 down); PMID 15212950
- NRN1 (neuritin 1): SIGNOR (2 up, 0 down); PMID 15212950
- NRG1 (neuregulin 1): SIGNOR (2 up, 0 down); PMID 15212950
- ID2 (inhibitor of DNA binding 2): SIGNOR (2 up, 0 down); PMID 15212950
- PDPK1 (3-phosphoinositide dependent protein kinase 1): SIGNOR (2 up, 0 down); PMID 15212950
- MAP1LC3B (microtubule associated protein 1 light chain 3 beta): SIGNOR (2 up, 0 down); PMID 15212950
- ID3 (inhibitor of DNA binding 3): SIGNOR (2 up, 0 down); PMID 15212950
- ID1 (inhibitor of DNA binding 1): SIGNOR (2 up, 0 down); PMID 15212950
- LAMA3 (laminin subunit alpha 3): SIGNOR (2 up, 0 down); PMID 15212950
- PTK2 (protein tyrosine kinase 2): SIGNOR (2 up, 0 down); PMID 15212950
- FST (follistatin): SIGNOR (2 up, 0 down); PMID 15212950
- BIN1 (bridging integrator 1): SIGNOR (2 up, 0 down); PMID 15212950

Repressed targets (4):
- DCX (doublecortin): SIGNOR (0 up, 3 down); PMID 15212950
- DNM2 (dynamin 2): SIGNOR (0 up, 3 down); PMID 15212950
- PAFAH1B1 (platelet activating factor acetylhydrolase 1b regulatory subunit 1): SIGNOR (0 up, 3 down); PMID 15212950
- TUBA1A (tubulin alpha 1a): SIGNOR (0 up, 3 down); PMID 15212950
